Organism: Homo sapiens
Source: CORUM
Cell line: HEK293T cells
Purification: coimmunoprecipitation
Reference: PMID 25355947

Subunits (3):
- CCDC93 (CCC complex scaffolding subunit CCDC93): Coiled-coil domain-containing protein 93
- COMMD6 (COMM domain containing 6): COMM domain-containing protein 6
- COMMD1 (copper metabolism domain containing 1): COMM domain-containing protein 1

Complex: CCDC93-COMMD1-COMMD6 complex
COMMD1 is directly linked to early endosomes through its interaction with a protein complex. Immunoprecipitation of endogenous CCDC93 resulted in the coprecipitation of endogenous COMMD1 and COMMD6 but not IKK1 6 in HEK293T cell lysates.
Functions: early endosome; copper ion homeostasis
Disease: COMMD1 deficiency results in defective copper homeostasis.
